NAD(+) biosynthesis in Aedes aegypti (Yellowfever mosquito) (Culex aegypti)

Class: Cofactor biosynthesis

Sub-pathway: quinolinate from L-kynurenine
Step 1 of 3: Kynurenine 3-monooxygenase, gene kh, UniProt Q86PM2, EC 1.14.13.9
  L-kynurenine + NADPH + O2 + H(+) = 3-hydroxy-L-kynurenine + NADP(+) + H2O [RHEA:20545] PMID:12974953
  Cofactors: FAD
  Regulation: Inhibited by pyridoxal phosphate and chloride ions.
  Location: Mitochondrion. Membrane; Multi-pass membrane protein
  Function: Catalyzes the hydroxylation of L-kynurenine (L-Kyn) to form 3-hydroxy-L-kynurenine (L-3OHKyn) (By similarity) (PubMed:12974953). 3-hydroxy-L-kynurenine is an essential precursor for the ommochrome pigment biosynthesis pathway involved in eye color (PubMed:9569641). Probably not involved in the synthesis of quinolinic acid (By similarity).
  Evidence for the pathway: by sequence model
